T-protein (tyrA, b2600, UniProt P07023); also called Chorismate mutase, CM, Prephenate dehydrogenase, PDH

Organism: Escherichia coli K-12 MG1655
EC: 5.4.99.5, 1.3.1.12
Location: Cytoplasm
General function: Involved in oxidation-reduction process
Specific function: Chorismate = prephenate

Pathways:
Metabolic pathways (eco01100); Phenylalanine, tyrosine and tryptophan biosynthesis (ec00400)

Metabolites:
4-Hydroxyphenylpyruvic acid; Carbon dioxide; Chorismate; Hydrogen ion; NAD; NADH; Prephenate

Gene Ontology:
Component: cell part; cytoplasm; intracellular part
Function: catalytic activity; chorismate mutase activity; intramolecular transferase activity; isomerase activity; oxidoreductase activity; oxidoreductase activity, acting on the CH-CH group of donors; oxidoreductase activity, acting on the CH-CH group of donors, NAD or NADP as acceptor; prephenate dehydrogenase (NADP+) activity; prephenate dehydrogenase activity
Process: aromatic amino acid family metabolic process; carboxylic acid metabolic process; cellular amino acid and derivative metabolic process; cellular amino acid metabolic process; cellular metabolic process; chorismate metabolic process; dicarboxylic acid metabolic process; metabolic process; organic acid metabolic process; oxidation reduction; oxoacid metabolic process; tyrosine biosynthetic process; tyrosine metabolic process

References:
PMID 9278503, PMID 16738553, PMID 6396419, PMID 9205837